COVID‐19—Associated dyslipidemia: Implications for mechanism of impaired resolution and novel therapeutic approaches
COVID‐19—Associated dyslipidemia: Implications for mechanism of impaired resolution and novel therapeutic approaches. Alexander V. Sorokin, et al. FASEB J. 2020 Jun 26 ;34(8):9843-9853. PMC7361619, F1

Proposed mechanism of COVID‐19—associated dyslipidemia and impaired resolution of infection. Severe acute respiratory syndrome coronavirus 2 (SARS‐CoV‐2) binds to angiotensin‐converting enzyme 2 (ACE2) via spike protein, which facilitates entry into the cell with subsequent damage by alveolar macrophages. Subsequently, tissue microenvironment releases pro‐inflammatory cytokines and chemokines (IL‐6, MCP1, and MIP) promoting attraction of macrophages, neutrophils, and T cells. This cell activation leads to uncontrolled inflammation and immune dysregulation with further accumulation of eicosanoids like PGE2, TXB2, LTB4, and LXA4. Persistent inflammation culminates in the modulation of HDL‐associated apolipoproteins, such as a decrease in apolipoprotein A‐I (ApoA‐I), ApoE, and an increase serum amyloid protein A, which adversely affects the anti‐inflammatory, antioxidant, and immunomodulatory function of HDL. The imbalance in the antioxidant system also causes oxHDL modification via intracellular lectin‐like oxLDL (LOX‐1) receptor. The extracellular portion of LOX‐1, serum‐soluble form (sLOX‐1), additionally stimulate interaction between oxidized lipids, and circulating macrophages resulting in pro‐inflammatory cytokines release, such as IL‐6, IL‐10, and tumor necrosis factor‐alpha (TNF‐α). Impaired paraoxonase 1 (PON1) enzyme function on HDL, and excessive inflammatory response leads to further lipid oxidation. Excessive development of oxLDL and oxHDL results in lipoprotein transport alteration and impairment of the reverse‐cholesterol transport (RCT) pathway (shown at left) characterized by insufficient ApoA‐I interaction with the adenosine triphosphate‐binding cassette transporter A1 (ABCA1) on macrophages and decreased cholesterol esterification by lecithin cholesterol acyltransferase (LCAT). This culminates in decreased return of cholesteryl esters to the liver either directly after interaction with hepatic scavenger receptor‐B1 (SR‐B1) receptors or indirectly after transfer to LDL by cholesteryl ester transfer protein (CETP) and uptake by hepatic LDL receptors (LDL‐R). Low levels of ApoE and ApoC‐III on HDL result in decreased lipoprotein lipase (LPL) activity, which in turn leads to VLDL and TGs accumulation

Automatic matches of the figure's words to Homo sapiens gene names (unchecked): ACE2, LPL, LDLR, CETP, APOE, APOA1, PON1, LCAT, ABCG1, ABCA1, MIP, LTB
